MNXR153852: 2 acyl acyl carrier protein glycerophospho glycerol acyltransferase n C160

Reaction: 2-Acyl-sn-glycero-3-phosphoethanolamine (n-C16:1) + Cis-hexadec-9-enoyl-[acyl-carrier protein] (n-C16:1) = Phosphatidylethanolamine (dihexadec-9enoyl, n-C16:1) + acyl carrier protein
Not balanced or not checked.

The same reaction in each source database:
- BiGG 2AACLPPEAT161 (2 acyl acyl carrier protein glycerophospho glycerol acyltransferase n C160): Acyl carrier protein + Phosphatidylethanolamine (dihexadec-9enoyl, n-C16:1) = 2-Acyl-sn-glycero-3-phosphoethanolamine (n-C16:1) + Cis-hexadec-9-enoyl-[acyl-carrier protein] (n-C16:1)
